Intracellular iron metabolism process
Regulation of mitochondrial iron homeostasis in tumor cells. Xuyang Chen, et al. Mol Med. 2026;32(NA). PMC13005405, F1

Intracellular iron metabolism process. LCN2 is a secreted protein that has a high affinity for iron bound to iron carriers. SLC22A17 is an LCN2 transporter expressed in various cell types. LCN2 is internalized by binding to the SLC22A17 receptor, leading to the release of iron and subsequently increasing intracellular iron concentration. Iron ions form a complex with transferrin to become the complex Tf-Fe3⁺, which enters the cell via TfR1-mediated endocytosis. Under acidic conditions, iron ions are released from Tf, reduced to Fe2⁺ by STEAP3 reductase, and transported into the cytoplasm by DMT1. With the mediation of Dcytb, vitamin C provides electrons to extracellular ferric iron, reducing it to ferrous iron, which enters the cell via DMT1 and is oxidized to DHA itself. During autophagy, NCOA4 guides the degradation of Ferritin, releasing iron ions into the iron pool. Free iron within the cell is transported into the mitochondria by MFRN proteins, performing various functions, including heme synthesis, iron-sulfur cluster assembly, and mitochondrial ferritin assembly. The functions of intracellular free iron include the Fenton reaction, gene regulation, epigenetic modification, and mitochondrial respiration. The export of iron from the cell is accomplished by FPN, which is considered the only pathway for iron to enter the plasma from the cell. Heme Absorption: Red blood cells are cleared through erythrophagocytosis, releasing heme. HRG-1 protein is involved in the transport of heme from the lysosome to the cytosol and may contribute to the regulation of the intracellular heme pool. Hemopexin binds free heme to form a heme-hemopexin complex, which undergoes endocytosis via receptors such as CD91 and is subsequently degraded in lysosomes, releasing heme for cellular use or recycling. Heme can be transported to lysosomes for digestion or transported via endocytosis by FLVCR2 protein. Heme is degraded through the HO-1/2 pathway, with products including carbon monoxide, biliverdin, and Fe.2+.Ferritin: Ferritin plays a key role in regulating iron storage and release, preventing the toxic effects of intracellular free iron. Fenton Reaction: The Fenton reaction plays a complex role in iron metabolism, both promoting the recycling and storage of iron and potentially triggering oxidative stress, affecting iron transport and utilization. FPN: Ferroportin, FPN is considered the only pathway for iron to enter plasma from the cell; LCN2: Lipocalin 2; TfR1: Divalent Metal Transporter 1; STEAP3: Six Transmembrane Epithelial Antigen of the Prostate 3; MT1: Divalent Metal Transporter 1; DHA: Dehydroascorbic Acid; NCOA4: Nuclear Receptor Coactivator 4; MFRN: Mitoferrin; FPN: Ferroportin; HRG-1: Highly Regulated in Cancer 1; FLVCR2: Folate Receptor 2; HO-1/2: Heme Oxygenase 1/2

Text mining of the figure suggests these Homo sapiens genes: LCN2, SLC22A17, STEAP3, FLVCR2, HP, FES, NCOA4, CD163
